SynGO synapse annotation of Nectin1
GO-CAM causal activity model. Organism: Mus musculus.
Rationale: NECTIN1 was seen at the presynaptic sides of puncta adherentia junctions between the mossy fiber terminals and dendrites of pyramidal cells. NECTIN1 was enriched in postsynaptic density fractions. 2/1/2018 Pim - Literal: "Immunoelectron microscopic analysis revealed that ~90% of the immunogold particles detected with the anti-nectin-1 and anti-nectin-3 Abs that were raised against the cytoplasmic domains of nectin-1α and -3α, respectively, were concentrated in an asymmetrical manner on the plasma membranes of the mossy fiber terminals (presynaptic side) and dendrites (postsynaptic side) of pyramidal cells, respectively, at puncta adherentia junctions (Fig. 2, A and B)." - Based on the known transmembrane topology of the protein, the "integral component of ... membrane" term was chosen.. Experimental description: Figure legend Figure 2. Adult mouse hippocampal sections were singly stained.

Annotated activities:
1. activity of Nectin1 [cell fractionation, electron microscopy, immunodetection assay, qualitative western immunoblotting: PMID 11827984]
   occurs in: presynaptic active zone membrane (part of hippocampal mossy fiber to CA3 synapse) [PMID 11827984]
2. activity of Nectin1 [cell fractionation, electron microscopy, immunodetection assay, qualitative western immunoblotting: PMID 11827984]
   occurs in: presynaptic active zone membrane (part of hippocampal formation) [PMID 11827984]

Gene products: Nectin1